Compound: 3''-O-Acetyl-ADP-D-ribose
KEGG compound C22131

## Properties
- Formula: C17H25N5O15P2
- Exact mass: 601.0822
- Mol weight: 601.35

## Reactions
- 3''-O-Acetyl-ADP-D-ribose + H2O <=> ADP-ribose + Acetate (R12390, EC 3.1.1.106)

## Cross-references
- PubChem: 405226323
